Glycerophospholipid metabolism in Leptospira interrogans serogroup Icterohaemorrhagiae serovar copenhageni (strain Fiocruz L1-130)

Class: Membrane lipid metabolism

Member: Glycerol-3-phosphate dehydrogenase [NAD(P)+], gene gpsA (LIC_13145), UniProt P61742, EC 1.1.1.94
  dihydroxyacetone phosphate + NADH + H(+) => sn-glycerol 3-phosphate + NAD(+) [RHEA:11092]
  dihydroxyacetone phosphate + NADPH + H(+) => sn-glycerol 3-phosphate + NADP(+) [RHEA:11096]
  Location: Cytoplasm
  Evidence for the pathway: by sequence model
